Jamaicamide A
KEGG compound C18212

Properties:
Formula: C27H36BrClN2O4
Exact mass: 566.1547
Mol weight: 567.94

Cross-references:
PubChem: 103061394
KNApSAcK: C00034557
NIKKAJI: J2.474.277F
